MNXR163309: Dagpf180182tg

Reaction: Diacylglycerol(plasmodium,C18:0,C18:2) (MNXM1092771) [side 1] = Diacylglycerol(plasmodium,C18:0,C18:2) (MNXM1092771) [side 2]
Mass and charge balanced. Transport between compartments.
Compounds:
- Diacylglycerol(plasmodium,C18:0,C18:2) (MNXM1092771; biggM:dag_pf_18_0_18_2)

The same reaction in each source database:
- BiGG dag_pf_18_0_18_2tg (Dagpf180182tg): Diacylglycerol(plasmodium,C18:0,C18:2) [Golgi] = Diacylglycerol(plasmodium,C18:0,C18:2) [cytosol]
